IL17RC (Homo sapiens): relations recorded in Comparative Toxicogenomics Database
Pathway Commons computed the links between genes from records about chemicals. Many just mean that two genes share a chemical or a treatment in the cited papers.

IL17RC has its expression controlled by INS [PMID 28628672].
IL17RC is affected by 3-isobutyl-1-methyl-7H-xanthine [PMID 28628672]; Selenium [PMID 19244175]; acrolein [PMID 32699268]; acrylamide [PMID 32763439]; alpha-pinene [PMID 32699268]; aristolochic acid A [PMID 33212167]; bisphenol A [PMID 28628672]; cyclosporin A [PMID 20106945]; dexamethasone [PMID 25047013, 28628672]; doxorubicin [PMID 29803840]; fonofos [PMID 22847954]; gallic acid [PMID 34408198]; indometacin [PMID 28628672]; ochratoxin A [PMID 29098329]; ozone [PMID 32699268]; parathion [PMID 22847954]; sarin [PMID 19522546]; terbufos [PMID 22847954]; valproic acid [PMID 29154799]; volatile organic compound [PMID 32699268].